CCDC8: pathway-derived functional interactions
Reactome functional interaction network. Organism: Homo sapiens.

CCDC8 inhibits (-) [inhibition] BIRC5, RPS27A, UBA52, UBB, UBC.
CCDC8 is functionally linked, without direction, to [same complex, same reaction, shared input] CUL9, RBX1.
CCDC8 is functionally linked, without direction, to [same complex] CUL7, OBSL1.